MAPK4 (mitogen-activated protein kinase 4)
Homo sapiens, PhosphoSitePlus kinase-substrate dataset

Notation: residue and position, then seven residues on each side, with modifiable residues in lower case

Substrates (1):
- AKT1 (AKT serine/threonine kinase 1): T308 kDGAtMKtFCGtPEy in Pkinase (in vivo)
